Organism: Burkholderia pseudomallei (strain 668)

Sub-pathway: heme O from protoheme
Step 1 of 1: Protoheme IX farnesyltransferase, gene ctaB (BURPS668_0499), UniProt A3N5D1, EC 2.5.1.141
  heme b + (2E,6E)-farnesyl diphosphate + H2O = Fe(II)-heme o + diphosphate [RHEA:28070]
  Location: Cell inner membrane; Multi-pass membrane protein
  Evidence for the pathway: by sequence model

Pathway: heme O biosynthesis (porphyrin-containing compound metabolism) in Burkholderia pseudomallei (strain 668).
